Pyruvate kinase (pklr, UniProt Q7SXK3)

Organism: not recorded
EC: 2.7.1.40

Reactions catalysed:
Phosphoenolpyruvic acid + Adenosine diphosphate => Pyruvic acid + Adenosine triphosphate